Kinetic measurements of one enzymatic reaction
Homo sapiens: aldehyde dehydrogenase (NAD+) (EC 1.2.1.3), ALDH2 (P05091). Source: Kinetics and Specificity of Human Liver Aldehyde Dehydrogenases toward Aliphatic, Aromatic, and Fused Polycyclic Aldehydes (PMID 8605195).
  forward direction; tissue liver; pH 9.5, 25 °C; kcat 1 ± 0.1 s^-1, Km(3-Hydroxybenzaldehyde) 2.4e-07 ± 1e-08 M

Reaction: NAD+ + H2O + 3-Hydroxybenzaldehyde <-> NADH + H+ + 3-Hydroxybenzoate (SABIO-RK)